Organism: Sorangium cellulosum (strain So ce56) (Polyangium cellulosum (strain So ce56))

Sub-pathway: CO(2) and NH(3) from urea (urease route)
Step 1 of 1: Urease subunit alpha, gene ureC (sce6549), UniProt A9GP84, EC 3.5.1.5
  urea + 2 H2O + H(+) = hydrogencarbonate + 2 NH4(+) [RHEA:20557]
  Cofactors: Ni cation
  Location: Cytoplasm
  Evidence for the pathway: by sequence model

Pathway: urea degradation (nitrogen metabolism) in Sorangium cellulosum (strain So ce56) (Polyangium cellulosum (strain So ce56)).
